Regulon: LexA regulon
Organism: Xanthomonas campestris pv. campestris str. ATCC 33913
Source: RegPrecise 3
Regulator type: Transcription factor
Regulation mode: repressor
Size: 5 genes in 2 operons
Method: comparative genomics reconstruction; positions are relative to the first gene's start codon
Biological process: SOS response
Effector: DNA damage
Regulator family: LexA
Regulator locus tag: XCC1721
Regulog: LexA - Xanthomonadales

Regulated operons:
Operon umuD-umuC
  Site: TTTTTAGTAATTTTGCTAA at -69 (score 6.1)
  umuD (XCC2963): DNA polymerase V, subunit UmuD
  umuC (XCC2964): DNA polymerase V, subunit UmuC
Operon lexA-recA-recX
  Site: TTAGTAGTAATACTACTAA at -21 (score 7)
  lexA (XCC1721): SOS-response repressor and protease LexA (EC 3.4.21.88)
  recA (XCC1722): Recombinase A
  recX (XCC1723): Regulatory protein RecX
